Pathway figure: Hypothetical pathways involved in MHC–self peptide-TCR recognition and PNH clone dominance
Paper: Potential link between MHC–self-peptide presentation and hematopoiesis; the analysis of HLA-DR expression in CD34-positive cells and self-peptide presentation repertoires of MHC molecules associated with paroxysmal nocturnal hemoglobinuria. Jacek Nowak, et al. Cell Biochem Biophys. 2013 Apr;65(3):321-333. PMC3601265, F2
Automatic matches of the figure's words to Homo sapiens gene names (unchecked): TH, IL15, IL7, IL2, IL10, TNF

Caption: Hypothetical pathways involved in MHC–self peptide-TCR recognition and PNH clone dominance. Both immunorecognition and apoptosis mechanisms are involved in clonal selection of PNH hematopoietic cells. Down-regulation of hematopoiesis and limited cytotoxicity are direct effects of low affinity MHC–self peptide-TCR immunorecognition. Self peptide repertoires are diversely presented by HSC-located MHC class II to Tregs and apoptotic pathways are diversely modulated by PI content in PIG-A mutant and normal HSCs. (A) A somatic mutation occurs in PIG-A gene in a hematopoietic stem cell followed by gradual PI imbalance in plasma membranes, followed by putative PLD, PI3K, and PKB/Akt activation and suppression of Foxo transcription factors. This makes the PIG-A mutant HSCs more resistant to apoptosis than normal HSCs. (B) Treg-mediated self recognition of HSCs (including complex MHC class II-self peptide) results in the Treg-activation, MHC unrestricted intercellular contact with Th CD4+ cells of any antigenic specificity and possibly other effector cells that are present in the bone marrow in the vicinity of activated Tregs. (C) The induction of this process is more productive if increased avidity of the recognition is the case, i.e., when more efficient presentation of certain HSC-derived self peptides occurs in the context of PNH associated than non-associated MHC class II molecules. (D) The bone marrow “cellular network” is downregulated, that results in IL-2 deprivation, and (E) the “cytokine network” shift toward IFN-γ production, leading to the “pro-apoptotic stress” and MHC class I and II up-regulation. The bone marrow turns to the picture of bone marrow insufficiency. In local bone marrow hematopoietic foci PNH cells overcome the pro-apoptotic stress by the PIG-A gene mutation, PI alteration and activation of anti-apoptotic pathway, so that (F) high and (G) low apoptosis, respectively, occurs in normal and PNH HSCs. At this stage the anti-apoptotic loop is closed between IFN-γ-producing cells and PIG-A mutant hematopoietic stem cells creating the mechanism of PNH clone domination. (H) Excessive presentation of certain HSC-derived self peptides in the context of up-regulated MHC class I can increase avidity of specific TCR of naive CD8-positive T cells close to the activation threshold and induce maturation of TCR. (J) Normal and PNH HSCs presenting line-specific peptides are attacked by these mature “post-naive” T cells and aplastic anemia picture is presented. This process is triggered by more efficient presentation of certain HSC-derived self peptides in the context of PNH associated than non-associated MHC class I. (K) Normal HSCs present normal levels of tissue-specific peptides. (L) Recognition with normal MHC–self peptide-TCR avidity is tolerant. HSC, hematopoietic stem cell; MHC, mayor histocompatibility complex; Treg, regulatory T cell; naïve T CD8+, naive cytotoxic T cell; Th, helper T cells; NK, natural killer cells; TCR, T cell receptor; IL, interleukin; CSF, colony stimulating factor, TGFβ, transforming growth factor beta; IFN-γ, interferon gamma; TNF, tumor necrosis factor
